2-dehydro-3,6-dideoxy-6-sulfo-D-gluconate (cpd34413) in ModelSEED biochemistry

formula C6H8O8S, charge -2, mass 240.184; SMILES O=C([O-])C(=O)C[C@H](O)[C@H](O)CS(=O)(=O)[O-]; InChIKey COLOZALSGXIPJV-WVZVXSGGSA-L

Synonyms: 2-keto-3,6-dideoxy-6-sulfogluconate; 3,6-dideoxy-6-sulfonato-D-erythro-hex-2-ulosonate

MetaCyc CPD-18483; ChEBI 88094

Formed in:
- 6-deoxy-6-sulfo-D-gluconate => H2O + 2-dehydro-3,6-dideoxy-6-sulfo-D-gluconate (rxn43870, EC 4.2.1.162)
Consumed in:
- 2-dehydro-3,6-dideoxy-6-sulfo-D-gluconate <=> Pyruvate + (2S)-2-hydroxy-3-oxopropane 1-sulfonate (rxn40610, EC 4.1.2.58)